# hsa-miR-6728-3p

Organism: Homo sapiens
Source: miRTarBase
Content: experimentally tested microRNA to target interactions; genes are those of the organism named

Weak evidence from HITS-CLIP, PMID 19536157 (16):
- ANKRD18A (ankyrin repeat domain 18A)
- WWP1 (WW domain containing E3 ubiquitin protein ligase 1)
- HOXD9 (homeobox D9)
- ALDOA (aldolase, fructose-bisphosphate A)
- EED (embryonic ectoderm development)
- METTL15 (methyltransferase 15, mitochondrial 12S rRNA N4-cytidine)
- KRTAP19-1 (keratin associated protein 19-1)
- SNAP25 (synaptosome associated protein 25)
- FGF1 (fibroblast growth factor 1)
- CYP3A5 (cytochrome P450 family 3 subfamily A member 5)
- KLHL26 (kelch like family member 26)
- GRIK3 (glutamate ionotropic receptor kainate type subunit 3)
- DGCR6L (DiGeorge syndrome critical region gene 6 like)
- PAX6 (paired box 6)
- RAB21 (RAB21, member RAS oncogene family)
- VPS8 (VPS8 subunit of CORVET complex)

Weak evidence from HITS-CLIP, PMID 23313552 (7):
LMBR1L, MTA1, NKD1, NR4A3, PTGFRN, TBPL1, TECPR2

Weak evidence from HITS-CLIP, PMID 23824327 (42):
- C2CD2L (C2CD2 like)
- DTWD2 (DTW motif tRNA-uridine aminocarboxypropyltransferase 2)
- ELAVL3 (ELAV like RNA binding protein 3)
- EXTL3 (exostosin like glycosyltransferase 3)
- FKTN (fukutin)
- FOXL1 (forkhead box L1)
- GPRIN3 (GPRIN family member 3)
- GPX8 (glutathione peroxidase 8 (putative))
- GRK3 (G protein-coupled receptor kinase 3)
- GSN (gelsolin)
- HYPK (huntingtin interacting protein K)
- IDE (insulin degrading enzyme)
- KIAA0408 (KIAA0408)
- LINC00598 (long independently transcribed non-coding RNA 598)
- LTF (lactotransferrin)
- MGLL (monoglyceride lipase)
- NAA50 (N-alpha-acetyltransferase 50, NatE catalytic subunit)
- NGRN (neugrin, neurite outgrowth associated)
- NQO2 (N-ribosyldihydronicotinamide:quinone dehydrogenase 2)
- PITPNM3 (PITPNM family member 3)
- PKIA (cAMP-dependent protein kinase inhibitor alpha)
- PLA2G12A (phospholipase A2 group XIIA)
- PLCL1 (phospholipase C like 1 (inactive))
- PLEKHA6 (pleckstrin homology domain containing A6)
- PTGES3L (prostaglandin E synthase 3 like)
- RAD51L3-RFFL (RAD51L3-RFFL readthrough)
- RFFL (ring finger and FYVE like domain containing E3 ubiquitin protein ligase)
- RHOG (ras homolog family member G)
- RPL3L (ribosomal protein L3 like)
- SERF2 (small EDRK-rich factor 2)
- SHPK (sedoheptulokinase)
- SIX1 (SIX homeobox 1)
- SLC25A2 (solute carrier family 25 member 2)
- STK17A (serine/threonine kinase 17a)
- TIMM29 (translocase of inner mitochondrial membrane 29)
- TLCD3A (TLC domain containing 3A)
- TSC1 (TSC complex subunit 1)
- UBE2H (ubiquitin conjugating enzyme E2 H)
- UEVLD (UEV and lactate/malate dehyrogenase domains)
- UFM1 (ubiquitin fold modifier 1)
- UPF3A (UPF3A regulator of nonsense mediated mRNA decay)
- VPS13D (vacuolar protein sorting 13 homolog D)

Weak evidence from HITS-CLIP, PMID 24906430 (1):
ZNF790

Weak evidence from PAR-CLIP, PMID 20371350 (2):
DCAF12, KIAA1191

Weak evidence from PAR-CLIP, PMID 21572407 (6):
TMEM245 FBXO8 TNPO1 TTLL11 MAP3K21 SLC30A1

Weak evidence from PAR-CLIP, PMID 22012620 (3):
SV2B PDIK1L SELENOS

Weak evidence from PAR-CLIP, PMID 22100165 (2):
- GPHRA (golgi pH regulator A)
- GPHRB (golgi pH regulator B)

Weak evidence from PAR-CLIP, PMID 22291592 (1):
STK40

Weak evidence from PAR-CLIP, PMID 23446348 (1):
- ARID2 (AT-rich interaction domain 2)

Weak evidence from PAR-CLIP, PMID 23592263 (1):
DCAF7

Weak evidence from PAR-CLIP, PMID 23708386 (1):
- EDN3 (endothelin 3)

Weak evidence from PAR-CLIP, PMID 26701625 (5):
CCDC127, KCNC4, TRAF7, CXCL5, WASF2

Weak evidence from PAR-CLIP, PMID 27292025 (9):
- GPI (glucose-6-phosphate isomerase)
- MCFD2 (multiple coagulation factor deficiency 2, ER cargo receptor complex subunit)
- NCOA7 (nuclear receptor coactivator 7)
- NUDT3 (nudix hydrolase 3)
- ORC2 (origin recognition complex subunit 2)
- PIK3R2 (phosphoinositide-3-kinase regulatory subunit 2)
- PPEF1 (protein phosphatase with EF-hand domain 1)
- PSENEN (presenilin enhancer, gamma-secretase subunit)
- ZNF320 (zinc finger protein 320)
